Matrilin-1 - Matrilin-3 complex
Organism: Mus musculus
Complex Portal accession: CPX-4504
Also called: Matrilin-1 - Matrilin-3 oligomer

A skeletal extracellular matrix complex that mediates interactions between major components of the extracellular matrix such as collagens and proteoglycans and contributes to their fibrillar network. Apparently restricted to epiphyseal growth and articular cartilage in foetal and neonatal tissues.

Properties: The structure of all matrilins is conserved: one or two von Willebrand factor A-like domains are interspersed by a variable number of epidermal growth factor-like calcium-binding domains and a small, C-terminal coiled-coil alpha-helical domain that facilitates oligomerisation. Matrilin-3 is the only family member with a single von Willebrand factor A-like domain. Matn1 and Matn3 form trimers, tetramers and higher order oligomers. The subunit ratio in heterotetramers has been suggested to be 1:1.

Gene Ontology: matrilin complex (GO:0120216); calcium ion binding (GO:0005509); extracellular matrix structural constituent (GO:0005201); extracellular matrix organization (GO:0030198); extracellular matrix (GO:0031012)

Components:
- Matn3 (Matrilin-3, UniProt O35701)
- Matn1 (Matrilin-1, UniProt P51942)

Evidence: biological system reconstruction evidence based on inference from background scientific knowledge used in manual assertion (ECO:0005547)
References: PMID 15075323, PMID 10367731, PMID 29310791, PMID 10660556, PMID 9651330